Caption: Metabolic pathway of cypermethrin degradation of strain SG4.
Paper: Enhanced Cypermethrin Degradation Kinetics and Metabolic Pathway in Bacillus thuringiensis Strain SG4. Pankaj Bhatt, et al. Microorganisms. 2020 Feb;8(2):223. PMC7074683, F5
Pathway figure: Metabolic pathway of cypermethrin degradation of strain SG4
